Reaction: chlorophyllide a + phytol = Chlorophyll + H2O
Not balanced or not checked.
Compounds:
- chlorophyllide a (MNXM1108183; chebi:16900), C35H34MgN4O5, charge 0, SMILES C=CC1=C2C=C3C(C)=C(CC)C4=[N+]3[Mg-2]35N2C(=C1C)C=C1[C@@H](C)[C@H](CCC(=O)O)C(=[N+]13)C1=C2C(=C(C)C(=C4)N25)C(=O)[C@@H]1C(=O)OC
- phytol (MNXM2712; chebi:17327), C20H40O, charge 0, SMILES C/C(=C\CO)CCC[C@H](C)CCC[C@H](C)CCCC(C)C
- Chlorophyll (MNXM735399; seedM:cpd01236), C54H69MgN4O5*, charge 0, SMILES [*]C1=C(CC)C2=C/C3=C(C)C4=C5/C(=C6\N=C(/C=C7/C(C)=C(C=C)/C(=C\C1=N/2)N7[Mg]N35)[C@@H](C)[C@@H]6CCC(=O)OC/C=C(\C)CCCC(C)CCCC(C)CCCC(C)C)C(C(=O)OC)C4=O
- H2O (WATER; mnx:WATER), H2O, charge 0, SMILES [H]O[H]

The same reaction in each source database:
- ModelSEED: H2O + Chlorophyll = Phytol + Chlorophyllide

Names: chlorophyll chlorophyllidohydrolase; CHLOROPHYLLASE-RXN.c; CLH; Chlase; chlorophyllase
EC numbers: 3.1.1.14 (chlorophyllase)
Source identifiers: ModelSEED rxn19302
MetaNetX MNXR175363
